Regulator: Macrophage_activation
Type: phenotype
Organism: Homo sapiens
Identifier: SIGNOR-PH126

Targets:
Macrophage_activation (phenotype) up-regulates ARDS (phenotype) (indirect). PMID 32446778
Macrophage_activation (phenotype) up-regulates the quantity of CCL2 (indirect). PMID 32283152
Macrophage_activation (phenotype) up-regulates the quantity of CCL7 (indirect). PMID 32283152
Macrophage_activation (phenotype) up-regulates the quantity of IL18 (indirect). PMID 10653850